Caption: An illustrative representation of caveolae associated with caveolin proteins. Caveolae may be a kind of platform for various signaling molecules including GLP-1 and NMDA receptors as well as even for the development of certain exosomes, which may be interrelated to the scaffold domain of caveolins. Note that some critical pathways for the development of various disease-related signaling have been omitted for clarity. Abbreviation: GLP-1, glucagon-like peptide-1; NMDA, N-methyl-d-aspartate
Paper: Caveolae with GLP-1 and NMDA Receptors as Crossfire Points for the Innovative Treatment of Cognitive Dysfunction Associated with Neurodegenerative Diseases. Moeka Nakashima, et al. Molecules. 2024 Aug;29(16). PMC11357136, F1
Pathway figure: An illustrative representation of caveolae associated with caveolin proteins
